Organism: Homo sapiens
Source: PhosphoSitePlus regulatory sites

Modified sites with a known effect (3):
- Y323 phosphorylation: SSPDDPNySLVDDYS | function: molecular association, regulation | protein binding: SHIP (induced) | PMID 26304991
- Y329 phosphorylation: NYSLVDDySLLYQ__ | function: molecular association, regulation | protein binding: SHIP (induced) | PMID 26304991
- Y333 phosphorylation: VDDYSLLyQ______ | function: molecular association, regulation | protein binding: SHIP (induced) | PMID 26304991

Protein: PSTPIP2 (proline-serine-threonine phosphatase interacting protein 2)
Protein type: Actin-binding
UniProt: Q9H939
